RPS6KA3 (ribosomal protein S6 kinase A3)
Homo sapiens, iPTMnet

Substrates (phosphorylation sites) (43):
- NFATC4 (nuclear factor of activated T cells 4): S676 (SIGNOR); S289 (UniProt); S344 (UniProt); PMID 15657420, 17213202
- CASP8 (caspase 8): T263 (neXtProt); PMID 21183680
- H3-4 (H3.4 histone, cluster member): S11 (HPRD); PMID 10436156
- GSK3B (glycogen synthase kinase 3 beta): S9 (neXtProt); S9 (RLIMS-P); S9 (UniProt); PMID 8250835, 24055036, 12054501
- KRT18 (keratin 18): S53 (HPRD); PMID 1374067, 17924679, 18669648, 19007248, 20068231, 7523419
- KCNK3 (potassium two pore domain channel subfamily K member 3): S393 (SIGNOR); PMID 21357689
- RPS6KA3 (ribosomal protein S6 kinase A3): S227 (HPRD); S369 (HPRD); S715 (HPRD); T231 (HPRD); T365 (HPRD); T581 (HPRD); S386 (UniProt); PMID 17192257, 18691976, 20230923, 17322306, 18669648, 19651622, 17924679, 19007248, 19664994, 20058876, 20068231, 18767875
- MAPT (microtubule associated protein tau): T154 (HPRD); T212 (HPRD); PMID 11181841, 11311121, 12387894, 9353289, 9546672, 9832145
- RPS6 (ribosomal protein S6): S235 (neXtProt); S236 (neXtProt); S235 (UniProt); S236 (UniProt); PMID 17360704
- CREB1 (cAMP responsive element binding protein 1): S133 (HPRD); S119 (SIGNOR); S119 (UniProt); PMID 11160957, 11175347, 8688081, 9687510, 9829964, 15733869
- MEF2C (myocyte enhancer factor 2C): S192 (RLIMS-P); PMID 17630987
- EIF2AK2 (eukaryotic translation initiation factor 2 alpha kinase 2): T451 (neXtProt); T451 (SIGNOR); PMID 17404396
- ESR1 (estrogen receptor 1): S167 (HPRD); S167 (neXtProt); S167 (SIGNOR); PMID 11139588, 11432835, 11507039, 9528769, 19925796, 19112174
- HMGN1 (high mobility group nucleosome binding domain 1): S21 (HPRD); S25 (HPRD); S7 (HPRD); S21 (SIGNOR); S25 (SIGNOR); PMID 10739259, 11438671, 20068231, 12773393, 17924679, 20166139
- SOS1 (SOS Ras/Rac guanine nucleotide exchange factor 1): S1134 (UniProt); S1161 (UniProt); PMID 18669648, 22827337
- DAPK1 (death associated protein kinase 1): S289 (neXtProt); S289 (UniProt); PMID 16213824
- TINF2 (TERF1 interacting nuclear factor 2): S295 (SIGNOR); S330 (SIGNOR); PMID 23977114
- HSPB1 (heat shock protein family B (small) member 1): S78 (neXtProt); S82 (neXtProt); PMID 20234090
- WWC1 (WW and C2 domain containing 1): S947 (SIGNOR); T929 (SIGNOR); PMID 24269383
- H3-3A (H3.3 histone A): S11 (SIGNOR); PMID 10464286, 14625384, 15994958
- CEBPB (CCAAT enhancer binding protein beta): S321 (neXtProt); PMID 20351173
- YBX1 (Y-box binding protein 1): S102 (neXtProt); S102 (SIGNOR); PMID 19036157
- NR4A1 (nuclear receptor subfamily 4 group A member 1): S351 (HPRD); S351 (neXtProt); S351 (SIGNOR); PMID 11274386, 18669648, 16223362
- TH (tyrosine hydroxylase): S40 (SIGNOR); S71 (SIGNOR); PMID 12421349, 7901013
- FOS (Fos proto-oncogene, AP-1 transcription factor subunit): S362 (UniProt); PMID 7588633
- CIC (capicua transcriptional repressor): S173 (SIGNOR); PMID 21087211
- TSC2 (TSC complex subunit 2): S1798 (neXtProt); PMID 15342917
- METTL1 (methyltransferase 1, tRNA methylguanosine): S27 (UniProt); PMID 15861136
- PFKFB2 (6-phosphofructo-2-kinase/fructose-2,6-biphosphatase 2): S466 (SIGNOR); PMID 2846551, 9211863
- STK11 (serine/threonine kinase 11): S428 (HPRD); PMID 11297520, 11853558
- H3C1 (H3 clustered histone 1): S11 (SIGNOR); PMID 10464286, 14625384, 15994958
- BAD (BCL2 associated agonist of cell death): S75 (neXtProt); S99 (neXtProt); S75 (SIGNOR); PMID 11983683, 19282669
- ATF1 (activating transcription factor 1): S63 (RLIMS-P); PMID 21098035
- GSK3A (glycogen synthase kinase 3 alpha): S21 (SIGNOR); PMID 11583116
- HMGN2 (high mobility group nucleosomal binding domain 2): S25 (HPRD); S29 (HPRD); S25 (SIGNOR); S29 (SIGNOR); PMID 11438671
- RPTOR (regulatory associated protein of MTOR complex 1): S719 (neXtProt); S721 (neXtProt); S722 (neXtProt); PMID 18722121
- EPHA2 (EPH receptor A2): S897 (UniProt); PMID 19573808
- H2BC3 (H2B clustered histone 3): S33 (SIGNOR); PMID 21646345
- CDKN1B (cyclin dependent kinase inhibitor 1B): T198 (neXtProt); T198 (UniProt); PMID 14504289, 12042314
- ATF4 (activating transcription factor 4): S245 (neXtProt); S245 (SIGNOR); S245 (UniProt); PMID 15109498
- TP53 (tumor protein p53): S15 (RLIMS-P); PMID 15867353
- EIF4B (eukaryotic translation initiation factor 4B): S422 (neXtProt); PMID 16763566
- RELA (RELA proto-oncogene, NF-kB subunit): S536 (neXtProt); PMID 15802625
